MNXR178583: RXN4KF-52.c

Reaction: 9beta-hydroxy-pimara-7,15-diene (MNXM489760) = syn-CDP (MNXM683381)
Not balanced or not checked.
Compounds:
- 9beta-hydroxy-pimara-7,15-diene (MNXM489760; seedM:cpd28881)
- syn-CDP (MNXM683381; seedM:cpd28877)

The same reaction in each source database:
- ModelSEED rxn28866 (RXN4KF-52.c): syn-CDP = 9beta-hydroxy-pimara-7,15-diene
